CTSD: pathway-derived functional interactions
Reactome functional interaction network. Organism: Homo sapiens.

- CTSD acts on [activation] BID.
- CTSD acts on [catalysis] CD74, COL18A1, HLA-DPA1, HLA-DPB1, HLA-DQA1, HLA-DQA2, HLA-DQB1, HLA-DQB2, HLA-DRA, HLA-DRB1, HLA-DRB3, HLA-DRB4, HLA-DRB5.
- CTSD is acted on by [expression control] USF1, USF2.
- CTSD is functionally linked, without direction, to [same reaction] BIRC3, CRADD, MADD, RIPK1, TNF, TNFRSF1A, TRADD, TRAF2.